chn1 (ZFIN:ZDB-GENE-040426-1934)
GO-CAM causal activity model. Organism: Danio rerio.

Annotated activities:
- chn1 has GTPase activator activity [PMID 16569702]
- chn1 acts causally upstream of or within positive regulation of GTPase activity [PMID 16569702]
- chn1 acts causally upstream of or within oculomotor nerve formation [PMID 24133258]
- chn1 has phorbol ester receptor activity [PMID 16569702]